MNXR175605: nitrogenase

Reaction: H2 (MNXM1108018) + 6 H(+) (MNXM1) + 16 ADP (MNXM40333) + 8 Oxidized-ferredoxins (MNXM588581) + 2 NH4(+) (MNXM729302) + 16 phosphate (MNXM9) = 16 ATP (MNXM3) + N2 (MNXM51036) + 8 Reduced-ferredoxins (MNXM681091) + 16 H2O (WATER)
Mass and charge balanced.
Compounds:
- H2 (MNXM1108018; chebi:18276), H2, charge 0, SMILES [H][H]
- H(+) (MNXM1; mnx:PROTON), H, charge 1, SMILES [H+]
- ADP (MNXM40333; chebi:456216), C10H12N5O10P2, charge -3, SMILES NC1=NC=NC2=C1N=CN2[C@@H]1O[C@H](COP(=O)([O-])OP(=O)([O-])[O-])[C@@H](O)[C@H]1O
- Oxidized-ferredoxins (MNXM588581; seedM:cpd27757), Fe2S2*8, charge 6, SMILES [*][*][Fe+3]1([*][*])S[Fe+3]([*][*])([*][*])S1
- NH4(+) (MNXM729302; chebi:28938), H4N, charge 1, SMILES [H][N+]([H])([H])[H]
- phosphate (MNXM9; chebi:43474), HO4P, charge -2, SMILES [H]OP(=O)([O-])[O-]
- ATP (MNXM3; chebi:30616), C10H12N5O13P3, charge -4, SMILES NC1=NC=NC2=C1N=CN2[C@@H]1O[C@H](COP(=O)([O-])OP(=O)([O-])OP(=O)([O-])[O-])[C@@H](O)[C@H]1O
- N2 (MNXM51036; chebi:17997), N2, charge 0, SMILES N#N
- Reduced-ferredoxins (MNXM681091; seedM:cpd28082), Fe2S2*8, charge 5, SMILES [*][*][Fe+2]1([*][*])S[Fe+3]([*][*])([*][*])S1
- H2O (WATER; mnx:WATER), H2O, charge 0, SMILES [H]O[H]
EC numbers: 1.18.6.1 (nitrogenase)

The same reaction in each source database:
- ModelSEED rxn20289 (nitrogenase; NITROGENASE-RXN.c; reduced ferredoxin:dinitrogen oxidoreductase (ATP-hydrolysing)): 16 H2O + 16 ATP + N2 + 8 Reduced-ferredoxins = 16 ADP + 16 Phosphate + 2 NH3 + 6 H+ + H2 + 8 Oxidized-ferredoxins
- ModelSEED rxn38183 (NITROGENASE-RXN.e; nitrogenase; reduced ferredoxin:dinitrogen oxidoreductase (ATP-hydrolysing)): 16 H2O + 16 ATP + N2 + 8 Reduced-ferredoxins = 16 ADP + 16 Phosphate + 2 NH3 + 6 H+ + H2 + 8 Oxidized-ferredoxins
- ModelSEED rxn48185: 16 H2O + 16 ATP + N2 + 8 Reduced-ferredoxins = 16 ADP + 16 Phosphate + 6 H+ + H2 + 2 NH4+ + 8 Oxidized-ferredoxins
